An enzyme

## Reaction
  L-tyrosine + D-ribulose 5-phosphate = (2S)-3-(4-hydroxyphenyl)-2-isocyanopropanoate + hydroxyacetone + formaldehyde + phosphate + H2O

## Reactions in KEGG
  L-Tyrosine + D-Ribulose 5-phosphate <=> (2S)-3-(4-Hydroxyphenyl)-2-isocyanopropanoate + Hydroxyacetone + Formaldehyde + Orthophosphate + H2O (R12150)

## Substrates
  L-tyrosine; D-ribulose 5-phosphate

## Products
  (2S)-3-(4-hydroxyphenyl)-2-isocyanopropanoate; hydroxyacetone; formaldehyde; phosphate; H2O

## Pathways
  Biosynthesis of various other secondary metabolites (map00997)

Name of this enzyme: L-tyrosine isonitrile synthase
EC 4.1.99.24
Class: Lyases > Carbon-carbon lyases > Other carbon-carbon lyases
Systematic name: L-tyrosine:D-ribulose-5-phosphate lyase (isonitrile-forming)
Also called: pvcA (gene name)

## Comment
  The enzymes from the bacteria Pseudomonas aeruginosa and Xenorhabdus nematophila are involved in the biosynthesis of paerucumarin and rhabduscin, respectively. According to the proposed mechanism, the enzyme forms an imine intermediate composed of linked L-tyrosine and D-ribulose 5-phosphate, followed by loss of the phosphate group and formation of a beta-keto imine and keto-enol tautomerization. This is followed by a C-C bond cleavage, the release of hydroxyacetone, and a retro aldol type reaction that releases formaldehyde and forms the final product [3]. cf. EC 4.1.99.25, L-tryptophan isonitrile synthase.

## Orthologs
  L-tyrosine isonitrile synthase (pvcA, K22952)

## History
  EC 4.1.99.24 created 2018

## References
  Clarke-Pearson MF and Brady SF. Paerucumarin, a new metabolite produced by the pvc gene cluster from Pseudomonas  aeruginosa. J Bacteriol 190:6927-30 (2008) PMID:18689486
  Drake EJ and Gulick AM. Three-dimensional structures of Pseudomonas aeruginosa PvcA and PvcB, two proteins involved in the synthesis of 2-isocyano-6,7-dihydroxycoumarin. J Mol Biol 384:193-205 (2008) PMID:18824174
  Chang WC et al. In Vitro Stepwise Reconstitution of Amino Acid Derived Vinyl Isocyanide Biosynthesis: Detection of an Elusive Intermediate. Org Lett 19:1208-1211 (2017) PMID:28212039
